One subsystem of Kluyveromyces_marxianus-GEM, a genome-scale metabolic model of Kluyveromyces marxianus: 2 reactions and 1 gene.

1. 4-fluoromuconolactone lactonohydrolase, EC 3.1.1.45
   4-fluoromuconolactone + H2O ⇌ 2-maleylacetate + hydrofluoric acid  (cytoplasm)
   Genes: KLMA_20377

2. 5-fluoromuconolactone lactonohydrolase, EC 3.1.1.45
   5-fluoromuconolactone + H2O ⇌ 2-maleylacetate + hydrofluoric acid  (cytoplasm)
   Genes: KLMA_20377

Subsystem: Fluorobenzoate degradation